Organism: Mus musculus

Ligands in cell-cell communication lists:
1. Cd14 (Monocyte differentiation antigen CD14): listed by CellTalkDB; PMID 16473828

Receptor: Tlr3
Protein name: Toll-like receptor 3